Type: protein
Organism: Homo sapiens

Targets:
1. [this protein] stabilizes APOB (indirect). PMID 8611031
2. [this protein] up-regulates the activity of CYP2E1 (indirect). PMID 19325051
3. [this protein] down-regulates the activity of ADAMTS13 (indirect). PMID 15367436
4. [this protein] down-regulates the activity of AHSP (indirect). PMID 2545495
5. [this protein] down-regulates the activity of EDN1 (indirect). PMID 8573884
6. [this protein] up-regulates the activity of CD163 by binding. PMID 16522161
7. [this protein] is a component of Hemoglobin (complex). PMID 18179859
8. [this protein] increases the expression of TNF by transcriptional regulation (indirect). PMID 11901318

Regulator: HBB
Identifier: P68871
Protein name: Hemoglobin subunit beta